Organism: Arabidopsis thaliana (Mouse-ear cress)

Sub-pathway: FMN from riboflavin (ATP route)
Step 1 of 1: Bifunctional riboflavin kinase/FMN phosphatase, gene FHY (At4g21470), UniProt Q84MD8, EC 3.1.3.102, 2.7.1.26
  riboflavin + ATP = FMN + ADP + H(+) [RHEA:14357] PMID:16183635, PMID:22002057
  FMN + H2O = riboflavin + phosphate [RHEA:35587] PMID:16183635, PMID:22002057
  Cofactors: Mg(2+)

Pathway: FMN biosynthesis (cofactor biosynthesis) in Arabidopsis thaliana (Mouse-ear cress).
